One subsystem of  (BioModels MODEL2408040001), a genome-scale metabolic model of an unnamed organism: 216 reactions.

1. S. coelicolor biomass objective function - with 75.7 GAM estimate
   0.00266 CoA + 0.00274 NADPH + 0.002744 NADP+ + 71.6244 H2O + 0.003062 NADH + 0.003066 NAD+ + 0.60978 L-Alanine + 0.012379 Ammonium + 0.25085 L-Glutamate + 0.18343 L-Asparagine + 0.18599 L-Aspartate + 75.8105 ATP + 0.1418 L-Glutamine + 0.00258 Menaquinol 9 + 0.087643 Trehalose + 0.166453 UDPgalactose + 0.10035 GTP + 0.005085 S-Adenosyl-L-methionine + 0.022527 Putrescine + 0.55317 Glycine + 0.37332 L-Proline + 0.019494 1,5-Diaminopentane + 0.10195 L-Arginine + 0.002592 FAD + 0.004431 5-Methyltetrahydrofolate + 0.004581 5,6,7,8-Tetrahydrofolate + 0.21339 L-Serine + 0.26691 L-Threonine + 0.03275 L-Tryptophan + 0.17554 UTP + 0.083227 UDP-N-acetyl-D-glucosamine + 0.002198 Undecaprenyl diphosphate + 0.001286 Adenosylcobalamin + 0.008287 Pyridoxal 5'-phosphate + 0.008349 Biotin + 0.000674 Cu2+ + 0.001282 bis-molybdopterin guanine dinucleotide + 0.011698 [2Fe-2S] iron-sulfur cluster + 0.12059 L-Methionine + 0.08069 L-Cysteine + 2.4e-05 Co2+ + 0.006388 Fe2+ + 0.003306 Protoheme + 0.007428 Fe3+ + 0.005849 [4Fe-4S] iron-sulfur cluster + 0.005397 Riboflavin + 0.002427 Heme O + 0.13226 CTP + 0.010787 lipoate (protein bound) + 7e-06 Molybdate + 0.00235 molybdopterin guanine dinucleotide + 0.00446 5,10-Methylenetetrahydrofolate + 0.004185 mycothiol (reduced) + 0.002236 Siroheme + 0.00481 Thiamine diphosphate + 0.06539 L-Tyrosine + 0.004126 Sulfate + 0.07991 L-Histidine + 0.24831 L-Isoleucine + 0.13981 L-Leucine + 0.0708 L-Lysine + 0.13521 L-Phenylalanine + 0.22152 L-Valine + 0.016297 dATP + 0.042326 dCTP + 0.016297 dGTP + 0.042326 dTTP + 0.000213 cardiolipin (isotetratetradecanoyl, iso-C14:0) + 0.00061 cardiolipin (isotetrapentadecanoyl, iso-C15:0) + 0.001055 cardiolipin (ante-isotetrapentadecanoyl, ante-iso-C15:0) + 0.001238 cardiolipin (isotetrahexadecanoyl, iso-C16:0) + 0.000451 cardiolipin (isotetraheptadecanoyl, iso-C17:0) + 0.00097 cardiolipin (ante-isotetraheptadecanoyl, ante-iso-C17:0) + 9.8e-05 cardiolipin (tetratetradecanoyl, n-C14:0) + 6.1e-05 cardiolipin (tetrapentadecanoyl, n-C15:0) + 0.000287 cardiolipin (tetrahexadec-9-enoyl, n-C16:1) + 0.001116 cardiolipin (tetrahexadecanoyl, n-C16:0) + 0.000764 phosphatidylethanolamine (diisotetradecanoyl, iso-C14:0) + 0.002184 phosphatidylethanolamine (diisopentadecanoyl, iso-C15:0) + 0.003778 phosphatidylethanolamine (diante-isopentadecanoyl, ante-iso-C15:0) + 0.004433 phosphatidylethanolamine (diisohexadecanoyl, iso-C16:0) + 0.001616 phosphatidylethanolamine (diisoheptadecanoyl, iso-C17:0) + 0.003472 phosphatidylethanolamine (diante-isoheptadecanoyl, ante-iso-C17:0) + 0.000349 phosphatidylethanolamine (ditetradecanoyl, n-C14:0) + 0.000218 phosphatidylethanolamine (dipentadecanoyl, n-C15:0) + 0.001026 phosphatidylethanolamine (dihexadec-9enoyl, n-C16:1) + 0.003997 phosphatidylethanolamine (dihexadecanoyl, n-C16:0) + 5.9e-05 phosphatidylinositol (diisotetradecanoyl, iso-C14:0) + 0.000169 phosphatidylinositol (diisopentadecanoyl, iso-C15:0) + 0.000293 phosphatidylinositol (diante-isopentadecanoyl, ante-iso-C15:0) + 0.000344 phosphatidylinositol (diisohexadecanoyl, iso-C16:0) + 0.000125 phosphatidylinositol (diisoheptadecanoyl, iso-C17:0) + 0.000269 phosphatidylinositol (diante-isoheptadecanoyl, ante-iso-C17:0) + 2.7e-05 phosphatidylinositol (ditetradecanoyl, n-C14:0) + 1.7e-05 phosphatidylinositol (dipentadecanoyl, n-C15:0) + 8e-05 phosphatidylinositol (dihexadec-9enoyl, n-C16:1) + 0.00031 phosphatidylinositol (dihexadecanoyl, n-C16:0) + 0.000149 1,2-diisotetradecanoyl-sn-glycerol 3-phosphate + 0.000425 1,2-diisopentadecanoyl-sn-glycerol 3-phosphate + 0.000735 1,2-diante-isopentadecanoyl-sn-glycerol 3-phosphate + 0.000863 1,2-diisohexadecanoyl-sn-glycerol 3-phosphate + 0.000314 1,2-diisoheptadecanoyl-sn-glycerol 3-phosphate + 0.000676 1,2-diante-isoheptadecanoyl-sn-glycerol 3-phosphate + 6.8e-05 1,2-ditetradecanoyl-sn-glycerol 3-phosphate + 4.2e-05 1,2-dipentadecanoyl-sn-glycerol 3-phosphate + 0.0002 1,2-dihexadec-9-enoyl-sn-glycerol 3-phosphate + 0.000778 1,2-dihexadecanoyl-sn-glycerol 3-phosphate + 0.000796 Triacylglycerol (triisotetradecanoyl, iso-C14:0) + 0.002273 Triacylglycerol (triisopentadecanoyl, iso-C15:0) + 0.003933 Triacylglycerol (triante-isopentadecanoyl, ante-iso-C15:0) + 0.004614 Triacylglycerol (triisohexadecanoyl, iso-C16:0) + 0.001682 Triacylglycerol (triisoheptadecanoyl, iso-C17:0) + 0.003614 Triacylglycerol (triante-isoheptadecanoyl, ante-iso-C17:0) + 0.000364 Triacylglycerol (tritetradecanoyl, n-C14:0) + 0.000227 Triacylglycerol (tripentadecanoyl, n-C15:0) + 0.001068 Triacylglycerol (trihexadec-9-enoyl, n-C16:1) + 0.00416 Triacylglycerol (trihexadecanoyl, n-C16:0) + 0.030136 two disacharide linked murein units, tetrapeptide corsslinked tetrapeptide (A2pm->D-ala) (middle of chain) + 0.02984 two linked disacharide tetrapeptide murein units (uncrosslinked, middle of chain) + 0.003536 glycerol teichoic acid (n=25), unlinked, unsubstituted + 0.003536 glycerol teichoic acid (n=25), unlinked, D-ala substituted + 0.003536 glycerol teichoic acid (n=25), unlinked, glucose substituted + 0.154187 Glycogen + 0.004309 10-Formyltetrahydrofolate + 0.013699 Spermidine + 0.009842 Spermine + 0.004952 Calcium + 0.004952 Chloride + 0.000658 Mn2+ + 0.008253 magnesium + 0.000307 nickel + 0.18569 potassium + 0.000324 Zinc -> 76.5855 H+ + 0.635847 Diphosphate + 75.7 ADP + 75.7 Phosphate + 0.24968 UDP  (cytoplasm)

Boundary reactions, cytoplasm, leaves the system: 2-(Hydroxymethyl)phenol; p-Cresol; 5'-deoxyribose; Aminoacetaldehyde; E-3-carboxy-2-pentenedioate 6-methyl ester; Actinorhodin; S-Adenosyl-4-methylthio-2-oxobutanoate; Dialuric acid; L-ectoine; germicidin A; germicidin B; germicidin C; germicidin D; mycothiol (reduced); undecylprodigiosin.

Boundary reactions, extracellular, leaves the system: 1,4-alpha-D-glucan; 1,5-Diaminopentane; 1-alpha-D-Galactosyl-myo-inositol; 2',3'-Cyclic AMP; 2',3'-Cyclic CMP; 2',3'-Cyclic GMP; 2',3'-Cyclic UMP; meso-2,6-Diaminoheptanedioate; 2-Dehydro-3-deoxy-D-gluconate; 3'-AMP; 3'-cmp; 3'-GMP; 3'-UMP; 4-Aminobutanoate; 5-Dehydro-D-gluconate; 5-Methylthio-D-ribose; D-Arabinitol; Acetate; Acetaldehyde; N-Acetyl-D-glucosamine; O-Acetyl-L-serine; Adenine; Adenosine; Agmatine; 2-Oxoglutarate; D-Alanyl-D-alanine; beta-Alanine; D-Alanine; L-Alanine; Allantoin; AMP; L-Arabinose; L-Arginine; L-Asparagine; arsenite; L-Aspartate; (R)-3-Hydroxybutanoate; Biotin; Cobinamide; Cob(I)alamin; Cadmium; calcium-dependent antibiotics 2b; Cellobiose; Choline; N,N'-diacetylchitobiose; Citrate; CMP; Coelichelin (unloaded); Cytosine; Cu+; L-Cysteine; Cytidine; Deoxyadenosine; dAMP; dCMP; Deoxycytidine; Ferrioxamine B (unloaded); Ferrioxamine E (unloaded); dGMP; Deoxyguanosine; Dihydroxyacetone; dIMP; Deoxyinosine; Deoxyribose; dTMP; dUMP; Deoxyuridine; Epimelibiose; Ethanolamine; Ethanol; Formaldehyde; Ferricoelichelin; Ferrioxamine B; Ferrioxamine E; Formate; D-Fructose; Fumarate; sn-Glycero-3-phosphocholine; sn-Glycero-3-phosphoethanolamine; Glycerophosphoglycerol; sn-Glycero-3-phospho-1-inositol; Glycerophosphoserine; gamma-actinorhodin; D-Galactose; D-Galactonate; Galactosylglycerol; D-Gluconate; D-Glucarate; L-Glutamine; L-Glutamate; Glycine; D-Glyceraldehyde; Glycine betaine; Glycerol; Glycerol 3-phosphate; Glycolate; (R)-Glycerate; GMP; Guanosine; Guanine; Hydrogen peroxide; Hydrogen sulfide; L-Histidine; L-Homoserine; L-Idonate; L-Isoleucine; IMP; Indole; myo-Inositol; Inosine; D-Lactate; L-Lactate; L-alanine-D-glutamate; Lactose; L-Leucine; Lipoate; L-Lysine; L-Lyxose; L-Malate; Maltose; Maltoheptaose; Maltohexaose; Maltopentaose; Maltotriose; Maltotetraose; D-Mannose; Melibiose; Melibiitol; Methanol; L-Methionine; D-Mannitol; Nitrous oxide; Nicotinate; NMN; Nitric oxide; Nitrite; Nitrate; Ornithine; Orotate; Phenylacetaldehyde; L-Phenylalanine; (R)-Pantothenate; Propionate (n-C3:0); L-Proline; Putrescine; Pyridoxamine; Pyridoxal; Pyridoxine; Pyruvate; Raffinose.

Boundary reactions, extracellular, leaves the system: D-Ribose; L-Rhamnose; Salicin; D-Sorbitol; L-Serine; Shikimate; Spermidine; Succinate; D-tartrate; Taurine; Thiamin; L-Threonine; Thymine; Thymidine; Trehalose; L-Tryptophan; L-Tyrosine; UMP; Uracil; Urea; Uridine; L-Valine; Vanillate; Xanthine; Xanthosine 5'-phosphate; Xanthosine; D-Xylose; Xylitol.

Boundary reactions, extracellular, both ways: Calcium; Chloride; CO2; Co2+; Cu2+; Fe2+; Fe3+; D-Glucose; H+; H2O; potassium; magnesium; Mn2+; Molybdate; Sodium; Ammonium; nickel; O2; Phosphate; Sulfate; tungstate; Zinc.

Subsystem: Exchange